One subsystem of Curated model of A. baumannii ATCC 19606 (BioModels MODEL2406250008), a genome-scale metabolic model of Acinetobacter baumannii ATCC 19606 = CIP 70.34 = JCM 6841: 1 reaction and 8 genes.

1. synthesis of octadecenoyl-[acyl-carrier protein], EC 1.1.1.100, 1.3.1.9, 2.3.1.41, 2.3.1.180, 4.2.1.-
   Acetyl-[acyl-carrier protein] + 8 Malonyl-[acyl-carrier protein] + 15 NADPH → 15 NADP+ + Oleoyl-[acyl-carrier protein] + 8 CO2 + 8 Acyl-carrier protein  (cytoplasm)
   Genes: PROKKA_03462 and PROKKA_00604 and (PROKKA_03267 or PROKKA_02588 or PROKKA_02772 or PROKKA_00377) and PROKKA_00091 and PROKKA_02657

Genes: PROKKA_03462, PROKKA_00604, PROKKA_03267, PROKKA_02588, PROKKA_02772, PROKKA_00377, PROKKA_00091, PROKKA_02657

Subsystem: Fatty acid biosynthesis (octadecenoic acid